Chlorobenzene (cpd04309) in ModelSEED biochemistry

formula C6H5Cl, charge 0, mass 112.0; SMILES Clc1ccccc1; InChIKey MVPPADPHJFYWMZ-UHFFFAOYSA-N

Synonyms: Benzene chloride; Monochlorbenzol; Monochlorobenzene; PhCl; Phenyl chloride; monochlorobenzene

KEGG C06990; MetaCyc CHLOROBENZENE; ChEBI 28097

Consumed in:
- H+ + Cl- + Chlorobenzene => 5,6-Dichloro-1,3-cyclohexadiene (rxn03824)
- Chlorobenzene => Cl- + p-Dichlorobenzene (rxn04665)
- NADH + O2 + H+ + Chlorobenzene => NAD + 3-Chloro-cis-1,2-dihydroxycyclohexa-3,5-diene (rxn04671, EC 1.14.12.-)
- Chlorobenzene => p-Dichlorobenzene (rxn07170)